Organism: Homo sapiens
Source: PhosphoSitePlus regulatory sites

Modified sites with a known effect (4):
- R57 dimethylation: AGGGGPGrAGCCLGK | function: activity, induced; molecular association, regulation | process: carcinogenesis, induced; cell growth, induced; transcription, induced; signaling pathway regulation | protein binding: gp130 (induced) | note: STAT3 activation, STAT3 signaling, PRMT5 promotes lung tumorigenesis | PMID 34026434
- K70 monomethylation: GKAVRGAkGHHHPHP | function: protein degradation; acetylation; ubiquitination | process: transcription, inhibited; signaling pathway regulation | protein binding: RNF111 (induced) | note: TGF-beta signaling- regulates TGF-beta mediated activation of extracellular matrix genes, prevents acetylation, induces lung fibrosis | PMID 27292644
- T96 phosphorylation: EADLKALtHSVLKKL | domain MH1 | function: molecular association, regulation | process: signaling pathway regulation | protein binding: TGFBR1 (disrupted) | note: regulates TGFB1 signaling | PMID 20659902
- S206 phosphorylation: SRLCELEsPPPPYSR | function: molecular association, regulation | protein binding: WWP2 (induced) | PMID 31546607

Protein: SMAD7 (SMAD family member 7)
Protein type: DNA-binding; Transcription factor
UniProt: O15105
